SAM_alpha regulon
Oceanicola granulosus HTCC2516, RegPrecise 3

Biological process: Methionine biosynthesis
Effector: S-adenosylmethionine
Regulator family: RF00521
Regulog: SAM_alpha - Rhodobacterales
Regulator type: RNA regulatory element
Size: 1 genes in 1 operons
Method: comparative genomics reconstruction; positions are relative to the first gene's start codon

Regulated operons:
Operon metY
  Element: CAGCGCGCATCGTGG... at -127 (score 61.4)
  metY (OG2516_07445): O-succinylhomoserine sulfhydrylase (EC 2.5.1.48) / O-acetylhomoserine sulfhydrylase (EC 2.5.1.49)
